Caption: Schematic presentation of the roles of phospholipases A2 and their lipid products in monocyte chemotaxis to MCP-1. Recognition of MCP-1 by CCR2 activates parallel signaling pathway mediated by iPLA2β and cPLA2α. iPLA2β translocates to the pseudopod and regulates directionality and speed, likely by regulating actin polymerization and thereby inhibiting monocyte chemotaxis. cPLA2α translocates to the endoplasmic reticulum and regulates monocyte speed through AA or its metabolites. Both enzymes regulate the net migration of monocytes; therefore, deficiency of either of them inhibits chemotaxis of monocytes.
Paper: iPLA2β: front and center in human monocyte chemotaxis to MCP-1. Ravi S. Mishra, et al. J Exp Med. 2008 Feb 18;205(2):347-359. PMC2271028, F9
Pathway figure: Schematic presentation of the roles of phospholipases A2 and their lipid products in monocyte chemotaxis to MCP-1
